EC 1.1.2.7: methanol dehydrogenase (cytochrome c) (BRENDA) (part 2 of 3)
Purification in Methylophaga aminisulfidivorans: native active alpha2beta2 MDH complex by ultracentrifugation, anion echange chromatgraphy, and gel filtration [Choi 2011]; native isozymes by anion exchange chromatography and gel filtration, type I 7.9fold, type II 14.7fold, the lysozyme and freeze-thawing cell disruption method significantly increases the amount of type II MDH in the soluble fraction compared with strong physical disruption methods such as sonication and French Press [Kim 2012]; recombinant selennomethionine-labeled, detagged MxaJ(residues 12-281) without signal peptide from Escherichia coli strain BL21(DE3) by anion-exchange chromatography and gel filtration [Myung Choi 2017]
Names used in Methylophaga aminisulfidivorans: type I MDH [Kim 2012]; type II MDH [Kim 2012]; MDH [Ghosh 2020, Myung Choi 2017]; MxaJ [Ghosh 2020, Myung Choi 2017]

Protein in Methylophilus methylotrophus: studied in [Leopoldini 2007, Gvozdev 2012]; P38539, moxI (P38540) (P38539 (large subunit, alpha) and P38540 (small subunit, beta)) [Zhang 2007, Xia 1992, Jongejan 2001, Zheng 1997, Zheng 2001]; P38539 [Li 2011]
Reaction and mechanism in Methylophilus methylotrophus: a primary alcohol + 2 ferricytochrome cL = an aldehyde + 2 ferrocytochrome cL + 2 H+ (additionelimination mechanism and hydride transfer mechanism, the catalytic mechanism, with a tetrahedral intermediate, involves the quinone containing prosthetic group, substrate binding and active site structures, overview, the oxygen atoms of the PQQ are involved in several hydrogen bonds with the residues Glu55, Arg109, Thr153, Ser168, Arg324 and Asn387) [Leopoldini 2007]; a primary alcohol + 2 ferricytochrome cL = an aldehyde + 2 ferrocytochrome cL + 2 H+ (detailed mechanism of methanol oxidation involving residues Asp297 and Glu171, structure-activity analysis by quantum mechanics and molecular mechanics, QM/MM, selfconsistent-charge density-functional tight-binding, SCC-DFTB, and molecular dynamics, the transition state involves Glu171-CO2- as general base) [Zhang 2007]; a primary alcohol + 2 ferricytochrome cL = an aldehyde + 2 ferrocytochrome cL + 2 H+ (chemical structure of pyrroloquinoline quinone and hydride transfer mechanism of the enzymatic reaction catalyzed by MEDH, overview) [Li 2011]; a primary alcohol + 2 ferricytochrome cL = an aldehyde + 2 ferrocytochrome cL + 2 H+ (mechanism of methanol oxidation by QMDH, overview) [Gvozdev 2012]
Natural substrates and products in Methylophilus methylotrophus: a primary alcohol + 2 ferricytochrome cL -> an aldehyde + 2 ferrocytochrome cL + 2 H+ [Li 2011]; methanol + 2 ferricytochrome cL -> formaldehyde + 2 ferrocytochrome cL + 2 H+ (cytochrome c is the natural electron acceptor) [Gvozdev 2012]
Substrates and products in Methylophilus methylotrophus: oxidation of alcohols by direct hydride transfer to the pyrroloquinoline quinone cofactor, catalytic mechanism, ping-pong kinetic schemes, and transition state structures, analysis by ab initio quantum mechanical methods, hydride transfer from the Calpha-position of the substrate alcohol or aldehyde directly to the C-5 carbon of PQQ is energetically feasible, detailed overview [Jongejan 2001]; methanol + 2 ferricytochrome cL -> formaldehyde + 2 ferrocytochrome cL + 2 H+ [Gvozdev 2012]; 1,6-dichlorophenolindophenol, N,N,N',N'-tetramethyl-4-phenylenediamine, and 2,2'-azino-bis(3-ethylbenzthiazoline-6-sulfuric acid) can act as artificial electron acceptors. The artificial electron acceptors cannot be directly reduced by the enzyme. Their reduction requires the presence of phenazine ethosulfate or phenazine methosulfate. Electrons are transferred from an oxidizing substrate to the PQQ moiety, and protons are released into the cytoplasm. The reduced PQQ moiety donates electrons to cytochrome c one after the other, yielding the semiquinone form of PQQ [Gvozdev 2012]
Cofactors in Methylophilus methylotrophus: pyrroloquinoline quinone (i.e. PQQ or 4,5-dihydro-4,5-dioxo-1H-pyrrolo[2,3-f]quinoline-2,7,9-tricarboxylaic acid, enzyme-bound, required for catalytic activity, the cofactor is located in a cavity near to the end of an A strand, and it is sandwiched between the indole ring of the residue Trp237 and the S-S bridge of the couple Cys103-Cys104) [Leopoldini 2007]; pyrroloquinoline quinone [Zhang 2007]; pyrroloquinoline quinone (the pyrroloquinoline quinone prosthetic group is located in the central channel of the large subunit near the surface of the molecule) [Xia 1992]; pyrroloquinoline quinone (i.e. 2,7,9-tricarboxy-1H-pyrrolo[2,3-f]quinoline-4,5-dione, PQQ, structures of anionic PQQ, neutral PQQ, and reduced PQQ, overview) [Jongejan 2001]; pyrroloquinoline quinone (PQQ, tetrahedral configuration of the C-5 atom of PQQ, configuration and binding structure at the active site, ab initio structures of 2,7,9-tricarboxypyrroloquinoline quinone, semiquinone, and dihydroquinone, free and in complex with Ca2+, overview) [Zheng 1997]; 2,7,9-tricarboxypyrroloquinoline quinone (PQQ, tetrahedral configuration of the C-5 atom of PQQ, configuration and binding structure, overview) [Zheng 2001]; pyrroloquinoline quinone (the enzyme contains the prosthetic group pyrroloquinoline quinone, PQQ, non-covalently bound, which catalyzes the oxidation of methanol to formaldehyde, two molecules per enzyme tetramer, chemical structure and configuration change of PQQ., overview) [Li 2011]; pyrroloquinoline quinone (i.e. PQQ or 4,5-dihydro-4,5-dioxo-1H-pyrrolo[2,3f]quinoline-2,7,9-tricarboxylic acid, essentially required, binding structure) [Gvozdev 2012]
Metals and ions in Methylophilus methylotrophus: Ca2+ (required for catalytic activity, binding structure, overview) [Leopoldini 2007]; Ca2+ (required) [Zhang 2007]; Ca2+ (required for activity, functional role analysis, overview) [Jongejan 2001]; Ca2+ (required for activity, overview) [Zheng 1997]; Ca2+ (required for activity) [Zheng 2001]; Ca2+ (two Ca2+ ions per enzyme tetramer, essential for the enzymatic activity) [Li 2011]; Ca2+ (active site of QMDH contains one Ca2+ ion, removal of Ca2+ ions results in the loss of the enzyme activity, important role of Ca2+ in the catalysis) [Gvozdev 2012]
KM in Methylophilus methylotrophus: thermodynamics [Leopoldini 2007]
Function in Methylophilus methylotrophus: the enzyme contains the prosthetic group pyrroloquinoline quinone, PQQ, which catalyzes the oxidation of methanol to formaldehyde, active site structure with pyrroloquinoline quinone and Ca2+, substrate binding structure, overview [Li 2011]
Localisation in Methylophilus methylotrophus: periplasm [Leopoldini 2007, Xia 1992]; membrane [Gvozdev 2012]; soluble [Gvozdev 2012]
Subunits in Methylophilus methylotrophus: tetramer (2 * 62000, alpha-subunit, + 2 * 8000, beta-subunit, alpha2beta2-structure, crystal structure determination) [Leopoldini 2007]; tetramer (alpha2beta2) [Xia 1992]; heterotetramer (alpha2beta2, the MEDH heterotetramer is composed of two large subunits and two small subunits) [Li 2011]; three-dimensional structrue determination of MEDH with bound methanol or ethanol, overview [Li 2011]; the enzyme shows a propeller structure, QMDH contains a disulfide structure that is similar to the analogous structure in QEDH, EC 1.1.5.5 [Gvozdev 2012]
Molecular weight in Methylophilus methylotrophus: 8000 Da (2 * 62000, alpha-subunit, + 2 * 8000, beta-subunit, alpha2beta2-structure, crystal structure determination) [Leopoldini 2007]; 62000 Da (2 * 62000, alpha-subunit, + 2 * 8000, beta-subunit, alpha2beta2-structure, crystal structure determination) [Leopoldini 2007]; 138000 Da (gel filtration) [Xia 1992]
Crystal structure in Methylophilus methylotrophus: X-ray diffraction strcuture determination and analysis at 2.6 A resolution, multiple isomorphous replacement, modelling [Xia 1992]; purified enzyme, 5 mg/mL protein in 50 mM Tris-HCl, pH 8.25, and 13.5% PEG 8000, mixed with crystallization solution containing 1 and 50 mM methanol resulting in crystal forms A, B or C with or without incorporated methanol or ethanool, 20°C, X--ray diffraction structure determination and analysis at 1.5-3.0 A resolution, molecular modeling [Li 2011]
Names used in Methylophilus methylotrophus: MDH [Leopoldini 2007, Zhang 2007, Jongejan 2001]; methanol dehydrogenase [Leopoldini 2007, Xia 1992, Jongejan 2001, Li 2011]; quinoprotein methanol dehydrogenase [Zhang 2007, Zheng 1997, Zheng 2001, Gvozdev 2012]; MEDH [Xia 1992, Li 2011]; QH-ADH [Jongejan 2001]; quinohemoprotein alcohol dehydrogenase [Jongejan 2001]; quinoprotein alcohol dehydrogenase [Jongejan 2001]; PQQ-dependent methanol dehydrogenase [Gvozdev 2012]; QMDH [Gvozdev 2012]; quinone-dependent alcohol dehydrogenase [Gvozdev 2012]

Protein in Hyphomicrobium denitrificans: studied in [Nojiri 2006, Nojiri 2005]
Reaction and mechanism in Hyphomicrobium denitrificans: a primary alcohol + 2 ferricytochrome cL = an aldehyde + 2 ferrocytochrome cL + 2 H+ (the amino-acid residues related to the active site of MDH, E55, C103, C104, R109, T159, S174, E177, T243, W243, N261, D303, R331, N394, and W476, are completely conserved) [Nojiri 2005]
Natural substrates and products in Hyphomicrobium denitrificans: methanol + 2 oxidized cytochrome cL -> formaldehyde + 2 reduced cytochrome cL (way of electron transfer from methanol to O2, overview) [Nojiri 2006]; methanol + ferricytochrome cL -> formaldehyde + ferrocytochrome cL [Nojiri 2006]
Substrates and products in Hyphomicrobium denitrificans: methanol + 2 oxidized cytochrome cL -> formaldehyde + 2 reduced cytochrome cL [Nojiri 2006]
Cofactors in Hyphomicrobium denitrificans: cytochrome cL [Nojiri 2006]; pyrroloquinoline quinone (enzyme contains two semiquinone pyrroloquinoline quinone groups per heterotetramer) [Nojiri 2006]; pyrroloquinoline quinone (bound to the enzyme, preparation of Ca2+-free MDH, which contains a fully-oxidized pyrroloquinoline quinone cofactor, incubation of Ca2+-free MDH with Ca2+ ion leads to reconstituted, fully active enzyme containing fully-reduced, tightly bound PQQ, overview) [Nojiri 2005]
Metals and ions in Hyphomicrobium denitrificans: Ca2+ (absolutely required, 1.43 Ca2+ per enzyme tetramer, tightly bound to the active site, preparation of Ca2+-free MDH, which contains a fully-oxidized pyrroloquinoline quinone cofactor, incubation of Ca2+-free MDH with Ca2+ ion leads to reconstituted, fully active enzyme containing fully-reduced, tightly bound PQQ, overview, Ca2+-free enzyme is inactive) [Nojiri 2005]
KM in Hyphomicrobium denitrificans: steady-state and stopped-flow kinetics [Nojiri 2006]; 0.0003 mM for ferricytochrome cL (pH 5.5, ionic strength: 0.0160 M, steady-state kinetic parameter) [Nojiri 2006]; 0.0006 mM for ferricytochrome cL (pH 6.0, ionic strength: 0.0172 M, steady-state kinetic parameter) [Nojiri 2006]; 0.0011 mM for ferricytochrome cL (pH 6.5, ionic strength: 0.0183 M, steady-state kinetic parameter) [Nojiri 2006]; 0.0026 mM for ferricytochrome cL (pH 5.0, ionic strength: 0.0181 M, steady-state kinetic parameter) [Nojiri 2006]; 0.009 mM for ferricytochrome cL (pH 4.5, ionic strength: 0.0168 M, steady-state kinetic parameter) [Nojiri 2006]; 0.105 mM for ferricytochrome cL (pH 7.0, ionic strength: 0.0198 M, steady-state kinetic parameter) [Nojiri 2006]
kcat in Hyphomicrobium denitrificans: kcat at different pH, overview [Nojiri 2006]; 0.15 s-1 for ferricytochrome cL (pH 5.5, ionic strength: 0.0160 M, steady-state kinetic parameter) [Nojiri 2006]; 0.21 s-1 for ferricytochrome cL (pH 6.0, ionic strength: 0.0172 M, steady-state kinetic parameter) [Nojiri 2006]; 0.33 s-1 for ferricytochrome cL (pH 6.5, ionic strength: 0.0183 M, steady-state kinetic parameter) [Nojiri 2006]; 0.41 s-1 for ferricytochrome cL (pH 5.0, ionic strength: 0.0181 M, steady-state kinetic parameter) [Nojiri 2006]; 0.45 s-1 for ferricytochrome cL (pH 4.5, ionic strength: 0.0168 M, steady-state kinetic parameter) [Nojiri 2006]; 0.87 s-1 for methanol (pH 7.0, 25°C) [Nojiri 2006]; 0.87 s-1 for ferricytochrome cL (pH 7.0, ionic strength: 0.0198 M, steady-state kinetic parameter) [Nojiri 2006]
Specific activity in Hyphomicrobium denitrificans: 0.12-0.7 µmol/min/mg (dependent on pH, overview) [Nojiri 2006]; Ca2+-free enzyme is inactive [Nojiri 2005]; 13 µmol/min/mg (purified reconstituted Ca2+-enzyme) [Nojiri 2005]; 18 µmol/min/mg (purified native Ca2+-enzyme) [Nojiri 2005]
Variants in Hyphomicrobium denitrificans: preparation of an inactive Ca2+-free MDH-containing Hyphomicrobium denitrificans strain, which contains a fully-oxidized pyrroloquinoline quinone cofactor, incubation of Ca2+-free MDH with Ca2+ ion leads to reconstituted, fully active enzyme containing fully-reduced, tightly bound PQQ, elucidation of the Ca2+ ion elimination mechanism, overview [Nojiri 2005]
Subunits in Hyphomicrobium denitrificans: tetramer (alpha2beta2 structure, subunit organization and structure, docking model, overview) [Nojiri 2006]; tetramer (2 * 65000 + 2 * 9000) [Nojiri 2006]; tetramer (2 * 65000, alpha-subunit, + 2 * 9000, beta-subunit, SDS-PAGE) [Nojiri 2005]
Molecular weight in Hyphomicrobium denitrificans: 9000 Da (2 * 65000 + 2 * 9000) [Nojiri 2006]; 65000 Da (2 * 65000 + 2 * 9000) [Nojiri 2006]; 148000 Da [Nojiri 2006]; 9000 Da (2 * 65000, alpha-subunit, + 2 * 9000, beta-subunit, SDS-PAGE) [Nojiri 2005]; 65000 Da (2 * 65000, alpha-subunit, + 2 * 9000, beta-subunit, SDS-PAGE) [Nojiri 2005]
pH optimum in Hyphomicrobium denitrificans: 7 [Nojiri 2006]
pH range in Hyphomicrobium denitrificans: 7-9 (the enzyme oxidation step becomes rate-limiting at pH 9.0) [Nojiri 2006]
Temperature optimum in Hyphomicrobium denitrificans: 25 °C (assay at) [Nojiri 2006]
Crystal structure in Hyphomicrobium denitrificans: enzyme or cytochrome cL, hanging drop vapour diffusion method, 16°C, 0.001 ml of 20 mg/mL enzyme or cofactor in 40 mM Tris-HCl buffer, pH 7.5, is mixed with an equal volume of precipitant colution containing 0.2 M potassium thiocyanate and 20% PEG 3350 for the enzyme crystallization, and 2 mM ZnSO4, 20% PEG 10000, and 100 mM HEPES, pH 7.3, for the crystallization of Cyt cL, 1 week to 1 month, X-ray diffraction structure determination and analysis at 1.98-2.5 A resolution [Nojiri 2006]; hanging-drop vapor diffusion method, X-ray structures of methanol dehydrogenase (Hd-MDH) and cytochrome cL at 2.5 A and 2.0 A resolution, respectively. Docking simulation between the coupled cytochrome cL molecules and the heterotetrameric methanol dehydrogenase [Nojiri 2006]
Cloning in Hyphomicrobium denitrificans: DNA and amino acid sequence determination and analysis [Nojiri 2005]
Purification in Hyphomicrobium denitrificans: Ca2+-containing and Ca2+-free enzymes from cell-free extracts by ion exchange and hydrophobic interaction chromatography [Nojiri 2005]
Names used in Hyphomicrobium denitrificans: Hd-MDH [Nojiri 2006]; MDH [Nojiri 2006, Nojiri 2005]; methanol dehydrogenase [Nojiri 2006, Nojiri 2005]

Protein in Methylosinus sp.: studied in [Grosse 1998]
Natural substrates and products in Methylosinus sp.: methanol + ferricytochrome cL -> formaldehyde + ferrocytochrome cL [Grosse 1998]
Substrates and products in Methylosinus sp.: butanol + 2,6-dichlorophenolindophenol -> butyraldehyde + reduced 2,6-dichlorophenolindophenol (with phenazine methosulfate) [Grosse 1998]; ethanol + 2,6-dichlorophenolindophenol -> acetaldehyde + reduced 2,6-dichlorophenolindophenol (with phenazine methosulfate) [Grosse 1998]; heptanol + 2,6-dichlorophenolindophenol -> heptaldehyde + reduced 2,6-dichlorophenolindophenol (with phenazine methosulfate) [Grosse 1998]; hexanol + 2,6-dichlorophenolindophenol -> hexaldehyde + reduced 2,6-dichlorophenolindophenol (with phenazine methosulfate) [Grosse 1998]; methanol + 2,6-dichlorophenolindophenol -> formaldehyde + reduced 2,6-dichlorophenolindophenol (with phenazine methosulfate) [Grosse 1998]; broad substrate specificity, MDH from Methylosinus sp. strain WI 14 oxidises only primary alcohols up to octanol and several aldehydes [Grosse 1998]; octanol + 2,6-dichlorophenolindophenol -> octaldehyde + reduced 2,6-dichlorophenolindophenol (with phenazine methosulfate) [Grosse 1998]; pentanol + 2,6-dichlorophenolindophenol -> pentaldehyde + reduced 2,6-dichlorophenolindophenol (with phenazine methosulfate) [Grosse 1998]; propanol + 2,6-dichlorophenolindophenol -> propionaldehyde + reduced 2,6-dichlorophenolindophenol (with phenazine methosulfate) [Grosse 1998]; sorbic alcohol + 2,6-dichlorophenolindophenol -> ? + reduced 2,6-dichlorophenolindophenol (with phenazine methosulfate) [Grosse 1998]
Cofactors in Methylosinus sp.: pyrroloquinoline quinone (prosthetic group, 1.3 molecules per enzyme molecule) [Grosse 1998]
Activators (+) in Methylosinus sp.: methylamine (can replace NH4+) [Grosse 1998]; NH4+ (absolute requirement, NH4+ can be replaced by methylamine but not by di- or triamines) [Grosse 1998]
Inhibitors (-) in Methylosinus sp.: Cu2+ (38% inhibition at 0.1 mM) [Grosse 1998]; Fe2+ (complete inhibition at 1 mM) [Grosse 1998]; no or poor inhibition by Ca2+, Co2+, Li+, Mg2+, Mn2+, and KCN, EDTA, and DTE [Grosse 1998]; phenazine methosulfate (39% inhibition at 3 mM) [Grosse 1998]
KM in Methylosinus sp.: 0.18 mM for sorbic alcohol (pH 9.0, 57°C, acceptor: 2,6-dichlorophenolindophenol) [Grosse 1998]; 0.45 mM for methanol (pH 9.0, 57°C, acceptor: 2,6-dichlorophenolindophenol) [Grosse 1998]; 0.58 mM for Heptanol (pH 9.0, 57°C, acceptor: 2,6-dichlorophenolindophenol) [Grosse 1998]; 0.65 mM for Octanol (pH 9.0, 57°C, acceptor: 2,6-dichlorophenolindophenol) [Grosse 1998]; 0.79 mM for Hexanol (pH 9.0, 57°C, acceptor: 2,6-dichlorophenolindophenol) [Grosse 1998]; 1.34 mM for Pentanol (pH 9.0, 57°C, acceptor 2,6-dichlorophenolindophenol) [Grosse 1998]; 3.58 mM for ethanol (pH 9.0, 57°C, acceptor: 2,6-dichlorophenolindophenol) [Grosse 1998]; 3.69 mM for Propanol (pH 9.0, 57°C, acceptor: 2,6-dichlorophenolindophenol) [Grosse 1998]; 6.38 mM for butanol (pH 9.0, 57°C, acceptor: 2,6-dichlorophenolindophenol) [Grosse 1998]
Specific activity in Methylosinus sp.: 6.12 µmol/min/mg (purified enzyme) [Grosse 1998]
Localisation in Methylosinus sp.: soluble [Grosse 1998]
Subunits in Methylosinus sp.: dimer (2 * 70000, SDS-PAGE) [Grosse 1998]
Molecular weight in Methylosinus sp.: 70000 Da (2 * 70000, SDS-PAGE) [Grosse 1998]; 140000 Da (gel filtration) [Grosse 1998]
pH optimum in Methylosinus sp.: 9 [Grosse 1998]
Temperature optimum in Methylosinus sp.: 57 °C [Grosse 1998]
Thermal stability in Methylosinus sp.: 60 °C (30 min, purified enzyme, loss of 25% activity) [Grosse 1998]
Storage in Methylosinus sp.: -18°C, purified native enzyme, 0.05 M sodium phosphate buffer, pH 7.5, loss of 10% of activity after 1 month [Grosse 1998]; 4°C, purified native enzyme, 0.05 M sodium phosphate buffer, pH 7.5, loss of 30% of activity after 24 h [Grosse 1998]
Purification in Methylosinus sp.: native enzyme 9fold to homogeneity by anion exchange chromatography, ammonium sulfate fractionation, and hydrophobic interaction chromatography, followed by ultrafiltration and gel filtration [Grosse 1998]
Names used in Methylosinus sp.: MDH [Grosse 1998]; methanol dehydrogenase [Grosse 1998]

Protein in Methylomicrobium sp. HG-1: studied in [Kim 2006]
Natural substrates and products in Methylomicrobium sp. HG-1: methanol + 2 oxidized cytochrome cL -> formaldehyde + 2 reduced cytochrome cL [Kim 2006]
Substrates and products in Methylomicrobium sp. HG-1: acetaldehyde + 2 reduced cytochrome cL -> ethanol + 2 oxidizeded cytochrome cL (7.06% of the activity with methanol) [Kim 2006]; butanol + 2 oxidized cytochrome cL -> butanal + 2 reduced cytochrome cL (49.13% of the activity with methanol) [Kim 2006]; ethanol + 2 oxidized cytochrome cL -> acetaldehyde + 2 reduced cytochrome cL (85.13% of the activity with methanol) [Kim 2006]; formaldehyde + 2 reduced cytochrome cL -> methanol + 2 oxidizeded cytochrome cL (73.24% of the activity with methanol) [Kim 2006]; heptanol + 2 oxidized cytochrome cL -> heptanal + 2 reduced cytochrome cL (101.88% of the activity with methanol) [Kim 2006]; hexanol + 2 oxidized cytochrome cL -> hexanal + 2 reduced cytochrome cL (94.10% of the activity with methanol) [Kim 2006]; octanol + 2 oxidized cytochrome cL -> octanal + 2 reduced cytochrome cL (16.33% of the activity with methanol) [Kim 2006]; pentanol + 2 oxidized cytochrome cL -> pentanal + 2 reduced cytochrome cL (67.40% of the activity with methanol) [Kim 2006]; propanol + 2 oxidized cytochrome cL -> propionaldehyde + 2 reduced cytochrome cL (59.93% of the activity with methanol) [Kim 2006]
Cofactors in Methylomicrobium sp. HG-1: cytochrome cL [Kim 2006]
Inhibitors (-) in Methylomicrobium sp. HG-1: Co2+ (1 mM complete inhibition) [Kim 2006]; Cu2+ (1 mM complete inhibition) [Kim 2006]; Fe2+ (1 mM complete inhibition) [Kim 2006]; Mn2+ (1 mM complete inhibition) [Kim 2006]; 1 mM of Zn2+, Mg2+, and Ca2+ cause complete inhibition, EDTA inhibits in vivo [Kim 2006]
KM in Methylomicrobium sp. HG-1: 0.81 mM for methanol (100 mM Tris-HCl buffer (pH 9.0), 1.1 mM phenazine ethosulfate (initial electron acceptor), 0.04 mM 2,6-dichlorophenol indophenol (terminal electron acceptor), 1 mM KCN and 15 mM NH4Cl, 60°C) [Kim 2006]; 5.73 mM for ethanol (100 mM Tris-HCl buffer (pH 9.0), 1.1 mM phenazine ethosulfate (initial electron acceptor), 0.04 mM 2,6-dichlorophenol indophenol (terminal electron acceptor), 1 mM KCN and 15 mM NH4Cl, 60°C) [Kim 2006]; 80.78 mM for Heptanol (100 mM Tris-HCl buffer (pH 9.0), 1.1 mM phenazine ethosulfate (initial electron acceptor), 0.04 mM 2,6-dichlorophenol indophenol (terminal electron acceptor), 1 mM KCN and 15 mM NH4Cl, 60°C) [Kim 2006]; 162 mM for Hexanol (100 mM Tris-HCl buffer (pH 9.0), 1.1 mM phenazine ethosulfate (initial electron acceptor), 0.04 mM 2,6-dichlorophenol indophenol (terminal electron acceptor), 1 mM KCN and 15 mM NH4Cl, 60°C) [Kim 2006]; 172 mM for Pentanol (100 mM Tris-HCl buffer (pH 9.0), 1.1 mM phenazine ethosulfate (initial electron acceptor), 0.04 mM 2,6-dichlorophenol indophenol (terminal electron acceptor), 1 mM KCN and 15 mM NH4Cl, 60°C) [Kim 2006]; 184 mM for Propanol (100 mM Tris-HCl buffer (pH 9.0), 1.1 mM phenazine ethosulfate (initial electron acceptor), 0.04 mM 2,6-dichlorophenol indophenol (terminal electron acceptor), 1 mM KCN and 15 mM NH4Cl, 60°C) [Kim 2006]; 186 mM for butanol (100 mM Tris-HCl buffer (pH 9.0), 1.1 mM phenazine ethosulfate (initial electron acceptor), 0.04 mM 2,6-dichlorophenol indophenol (terminal electron acceptor), 1 mM KCN and 15 mM NH4Cl, 60°C) [Kim 2006]
Specific activity in Methylomicrobium sp. HG-1: 4210 µmol/min/mg (reduction of 4210 micromol 2,6-dichlorophenol indophenol per min, pH 9.0, 30°C) [Kim 2006]
Localisation in Methylomicrobium sp. HG-1: cytoplasm [Kim 2006]
pH optimum in Methylomicrobium sp. HG-1: 9 [Kim 2006]
Temperature optimum in Methylomicrobium sp. HG-1: 60 °C [Kim 2006]
Purification in Methylomicrobium sp. HG-1: soluble fraction concentrated with Centricon (Millipore, Billerica, Mass, USA), applied to a POROS 20 HQ column, followed by FPLC Superose 12 HR 10/30 column [Kim 2006]

Protein in Methylophilus sp.: studied in [Anthony 2004, White 1993, Anthony 2003]
Reaction and mechanism in Methylophilus sp.: a primary alcohol + 2 ferricytochrome cL = an aldehyde + 2 ferrocytochrome cL + 2 H+ (detailed reaction mechanism with direct hydride transfer) [Anthony 2004]
Natural substrates and products in Methylophilus sp.: methanol + ferricytochrome cL -> formaldehyde + ferrocytochrome cL (MDH catalyses the first reaction of an unusual periplasmic electron transport chain responsible for oxidation of methanol to formaldehyde in methylotrophic bacteria during growth on methane or methanol) [Anthony 2004]; methanol + ferricytochrome cL -> formaldehyde + ferrocytochrome cL (periplasmic electron transport chain responsible for oxidation of methanol to formaldehyde in methylotrophic bacteria: methanol, methanol dehydrogenase, cytochrome cL, cytochrome cH, oxidase, oxygen) [Anthony 2003]
Substrates and products in Methylophilus sp.: methanol + ferricytochrome cL -> formaldehyde + ferrocytochrome cL [Anthony 2004, Anthony 2003]
Cofactors in Methylophilus sp.: cytochrome cL [Anthony 2004]; pyrroloquinoline quinone (PQQ, is the only prosthetic group) [Anthony 2004]; pyrroloquinoline quinone (PQQ, serves as the redox cofactor in bacterial MEDH, PQQ is located in a central channel of the disk-shaped protein, and is sandwiched between a Trp side chain and a very unusual vicinal disulfide, binding structure, overview) [White 1993]; pyrroloquinoline quinone (PQQ, binding structure at the active site) [Anthony 2003]
Metals and ions in Methylophilus sp.: Ca2+ (the active site contains a single Ca2+ whose coordination sphere contains PQQ and protein atoms) [Anthony 2004]; Ca2+ (Ca2+ is six-coordinated with bonds to 05, N6, and carboxyl oxygen 07A of PQQ, the two carboxyl oxygen atoms of Glu171, and the side-chain oxygen of Asn255, binding structure, overview) [White 1993]; Ca2+ (binding structure at the active site, overview) [Anthony 2003]
Activators (+) in Methylophilus sp.: ammonia (ammonia affects the rate-limiting step of breaking of the methyl C-H bond) [Anthony 2003]
KM in Methylophilus sp.: steady-state analysis using stopped-flow kinetics, molecular dynamics, overview [Anthony 2004]
Localisation in Methylophilus sp.: periplasm [Anthony 2004, Anthony 2003]
Subunits in Methylophilus sp.: tetramer (heterotetramer, structure analysis and modelling, overview) [White 1993]
Crystal structure in Methylophilus sp.: crystal structure determination [Anthony 2004]; crystal structure analysis [Anthony 2003]
Names used in Methylophilus sp.: methanol dehydrogenase [Anthony 2004, White 1993, Anthony 2003]; quinoprotein dehydrogenase [Anthony 2004]; MEDH [White 1993]; quinohemoprotein (type II) alcohol dehydrogenase [Anthony 2003]

Protein in Methylibium petroleiphilum: gene mdh2, the organism lacks gene mxaFI, which encodes the wide-spread dimeric methanol dehydrogenase [Kalyuzhnaya 2008]
Natural substrates and products in Methylibium petroleiphilum: methanol dehydrogenase is a key enzyme in utilization of methane and methanol by methylotrophic proteobacteria [Kalyuzhnaya 2008]
Substrates and products in Methylibium petroleiphilum: ethanol + 2,6-dichlorophenolindophenol -> acetaldehyde + reduced 2,6-dichlorophenolindophenol (reduction of the acceptor 2,6-dichlorophenolindophenol is mediated by phenazine methosulfate) [Kalyuzhnaya 2008]; methanol + 2,6-dichlorophenolindophenol -> formaldehyde + reduced 2,6-dichlorophenolindophenol (reduction of the acceptor 2,6-dichlorophenolindophenol is mediated by phenazine methosulfate) [Kalyuzhnaya 2008]; n-butanol + 2,6-dichlorophenolindophenol -> butyraldehyde + reduced 2,6-dichlorophenolindophenol (reduction of the acceptor 2,6-dichlorophenolindophenol is mediated by phenazine methosulfate) [Kalyuzhnaya 2008]; n-propanol + 2,6-dichlorophenolindophenol -> propionaldehyde + reduced 2,6-dichlorophenolindophenol (reduction of the acceptor 2,6-dichlorophenolindophenol is mediated by phenazine methosulfate) [Kalyuzhnaya 2008]
Cofactors in Methylibium petroleiphilum: phenazine methosulfate (mediates reduction of 2,6-dichlorophenolindophenol) [Kalyuzhnaya 2008]; pyrroloquinoline quinone (dependent on) [Kalyuzhnaya 2008]
Activators (+) in Methylibium petroleiphilum: NH4Cl (essential activator) [Kalyuzhnaya 2008]
KM in Methylibium petroleiphilum: 0.01 mM for ethanol (pH 7.5, 22°C) [Kalyuzhnaya 2008]; 0.01 mM for n-butanol (pH 7.5, 22°C) [Kalyuzhnaya 2008]; 0.09 mM for n-Propanol (pH 7.5, 22°C) [Kalyuzhnaya 2008]; 0.29 mM for methanol (pH 7.5, 22°C) [Kalyuzhnaya 2008]
Localisation in Methylibium petroleiphilum: periplasm [Kalyuzhnaya 2008]
Subunits in Methylibium petroleiphilum: in contrast to other two-subunit pyrroloquinoline quinone-dependent quinoprotein methanol dehydrogenases, wide-spread in Burkholderiales, the enzyme from Methylibium petroleiphilum strain PM1 is a monosubunit protein [Kalyuzhnaya 2008]
pH optimum in Methylibium petroleiphilum: 7.5 (assay at) [Kalyuzhnaya 2008]
Temperature optimum in Methylibium petroleiphilum: 22 °C (assay at room temperature) [Kalyuzhnaya 2008]
Cloning in Methylibium petroleiphilum: gene mdh2, DNA and amino acid sequence determination and analysis, phylogenetic analysis [Kalyuzhnaya 2008]
Names used in Methylibium petroleiphilum: MDH2 (Mdh2 is a type I alcohol dehydrogenase) [Kalyuzhnaya 2008]; pyrroloquinoline quinone-dependent quinoprotein methanol dehydrogenase [Kalyuzhnaya 2008]

References:
[Nojiri 2006] Nojiri, M.; Hira, D.; Yamaguchi, K.; Okajima, T.; Tanizawa, K.; Suzuki, S. Crystal structures of cytochrome c(L) and methanol dehydrogenase from Hyphomicrobium denitrificans: structural and mechanistic insights into interactions between the two proteins (2006), Biochemistry, 45, 3481-3492.
[Leopoldini 2007] Leopoldini, M.; Russo, N.; Toscano, M. The preferred reaction path for the oxidation of methanol by PQQ-containing methanol dehydrogenase: addition-elimination versus hydride-transfer mechanism (2007), Chem. Eur. J., 13, 2109-2117.
[Nojiri 2005] Nojiri, M.; Hira, D.; Yamaguchi, K.; Okajima, T.; Tanizawa, K.; Suzuki, S. Preparation and characterization of Ca2+-free methanol dehydrogenase from Hyphomicrobium denitrificans A3151 (2005), Chem. Lett., 34, 1036-1037.
[Zhang 2007] Zhang, X.; Reddy, S.Y.; Bruice, T.C. Mechanism of methanol oxidation by quinoprotein methanol dehydrogenase (2007), Proc. Natl. Acad. Sci. USA, 104, 745-749.
[Anthony 2004] Anthony, C. The quinoprotein dehydrogenases for methanol and glucose (2004), Arch. Biochem. Biophys., 428, 2-9.
[White 1993] White, S.; Boyd, G.; Mathews, F.S.; Xia, Z.X.; Dai, W.W.; Zhang, Y.F.; Davidson, V.L. The active site structure of the calcium-containing quinoprotein methanol dehydrogenase (1993), Biochemistry, 32, 12955-12958.
[Anthony 2003] Anthony, C.; Williams, P. The structure and mechanism of methanol dehydrogenase (2003), Biochim. Biophys. Acta, 1647, 18-23.
[Kalyuzhnaya 2008] Kalyuzhnaya, M.G.; Hristova, K.R.; Lidstrom, M.E.; Chistoserdova, L. Characterization of a novel methanol dehydrogenase in representatives of Burkholderiales: implications for environmental detection of methylotrophy and evidence for convergent evolution (2008), J. Bacteriol., 190, 3817-3823.
[Grosse 1998] Grosse, S.; Voigt, C.; Wendlandt, K.D.; Kleber, H.P. Purification and properties of methanol dehydrogenase from Methylosinus sp. WI 14 (1998), J. Basic Microbiol., 38, 189-196.
[Xia 1992] Xia, Z.X.; Dai, W.W.; Xiong, J.P.; Hao, Z.P.; Davidson, V.L.; White, S.; Mathews, F.S. The three-dimensional structures of methanol dehydrogenase from two methylotrophic bacteria at 2.6-A resolution (1992), J. Biol. Chem., 267, 22289-22297.
[Jongejan 2001] Jongejan, A.; Jongejan, J.A.; Hagen, W.R. Direct hydride transfer in the reaction mechanism of quinoprotein alcohol dehydrogenases: a quantum mechanical investigation (2001), J. Comput. Chem., 22, 1732-1749.
[Zheng 1997] Zheng, Y.J.; Bruice, T.C. Conformation of coenzyme pyrroloquinoline quinone and role of Ca2+ in the catalytic mechanism of quinoprotein methanol dehydrogenase (1997), Proc. Natl. Acad. Sci. USA, 94, 11881-11886.
[Zheng 2001] Zheng, Y.J.; Xia Zx, Y.J.; Chen Zw, Y.J.; Mathews, F.S.; Bruice, T.C. Catalytic mechanism of quinoprotein methanol dehydrogenase: A theoretical and x-ray crystallographic investigation (2001), Proc. Natl. Acad. Sci. USA, 98, 432-434.
[Choi 2011] Choi, J.M.; Kim, H.G.; Kim, J.S.; Youn, H.S.; Eom, S.H.; Yu, S.L.; Kim, S.W.; Lee, S.H. Purification, crystallization and preliminary X-ray crystallographic analysis of a methanol dehydrogenase from the marine bacterium Methylophaga aminisulfidivorans MP(T) (2011), Acta Crystallogr. Sect. F, 67, 513-516.
[Li 2011] Li, J.; Gan, J.H.; Mathews, F.S.; Xia, Z.X. The enzymatic reaction-induced configuration change of the prosthetic group PQQ of methanol dehydrogenase (2011), Biochem. Biophys. Res. Commun., 406, 621-626.
[Gvozdev 2012] Gvozdev, A.; Tukhvatullin, I.; Gvozdev, R. Quinone-dependent alcohol dehydrogenases and FAD-dependent alcohol oxidases (2012), Biochemistry, 77, 843-856.
[Kim 2012] Kim, H.G.; Han, G.H.; Kim, D.; Choi, J.S.; Kim, S.W. Comparative analysis of two types of methanol dehydrogenase from Methylophaga aminisulfidivorans MPT grown on methanol (2012), J. Basic Microbiol., 52, 141-149.
[Kim 2006] Kim, H.G.; Kim, S.W. Purification and characterization of a methanol dehydrogenase derived from Methylomicrobium sp. HG-1 cultivated using a compulsory circulation diffusion system (2006), Biotechnol. Bioprocess Eng., 11, 134-139 .
[Ghosh 2020] Ghosh, S.; Dhanasingh, I.; Ryu, J.; Kim, S.W.; Lee, S.H. Crystal structure of cytochrome cL from the aquatic methylotrophic bacterium Methylophaga aminisulfidivorans MP (2020), J. Microbiol. Biotechnol., 30, 1261-1271 .
[Myung Choi 2017] Myung Choi, J.; Cao, T.P.; Wouk Kim, S.; Ho Lee, K.; Haeng Lee, S. MxaJ structure reveals a periplasmic binding protein-like architecture with unique secondary structural elements (2017), Proteins, 85, 1379-1386 .